MNXR149805: lithocholate,[reduced NADPH---hemoprotein reductase]:oxygen oxidoreductase (6alpha-hydroxylating)

Reaction: hyodeoxycholate + [Oxidized NADPH---hemoprotein reductase] + H2O = [Reduced NADPH---hemoprotein reductase] + O2 + lithocholate
Not balanced or not checked.
Compounds:
- hyodeoxycholate (MNXM1108052; chebi:58875), C24H39O4, charge -1, SMILES C[C@H](CCC(=O)[O-])[C@H]1CC[C@H]2[C@@H]3C[C@H](O)[C@@H]4C[C@H](O)CC[C@]4(C)[C@H]3CC[C@]12C
- [Oxidized NADPH---hemoprotein reductase] (MNXM729103; keggC:C03161)
- H2O (WATER; mnx:WATER), H2O, charge 0, SMILES [H]O[H]
- [Reduced NADPH---hemoprotein reductase] (MNXM728239; keggC:C03024)
- O2 (MNXM735438; chebi:15379), O2, charge 0, SMILES O=O
- lithocholate (MNXM741060; chebi:29744), C24H39O3, charge -1, SMILES C[C@H](CCC(=O)[O-])[C@H]1CC[C@H]2[C@@H]3CC[C@@H]4C[C@H](O)CC[C@]4(C)[C@H]3CC[C@]12C
EC numbers: 1.14.14.57 (taurochenodeoxycholate 6alpha-hydroxylase)

The same reaction in each source database:
- KEGG R07206 (lithocholate,[reduced NADPH---hemoprotein reductase]:oxygen oxidoreductase (6alpha-hydroxylating)): Lithocholic acid + [Reduced NADPH---hemoprotein reductase] + Oxygen <=> Hyodeoxycholate + [Oxidized NADPH---hemoprotein reductase] + H2O
